MNXR151150: 5 carboxymethyl 2 hydroxymuconate delta isomerase

Reaction: 5-Carboxymethyl-2-hydroxymuconate = 5-Carboxy-2-oxohept-3-enedioate
Not balanced or not checked.
EC numbers: 5.3.3.10 (5-carboxymethyl-2-hydroxymuconate Delta-isomerase)

The same reaction in each source database:
- BiGG CMHMI (5 carboxymethyl 2 hydroxymuconate delta isomerase): 5-Carboxy-2-oxohept-3-enedioate = 5-Carboxymethyl-2-hydroxymuconate
